Integration of multi-omics results
Multi-omics investigation of spontaneous T2DM macaque emphasizes gut microbiota could up-regulate the absorption of excess palmitic acid in the T2DM progression. Xu Liu, et al. eLife. 2025 Aug 29;14(NA). PMC12396815, F6

(A) Insulin resistance, fatty acid oxidation disorders, long-chain fatty acid s (LCFAs) accumulation, and inflammation occurred in spontaneous type 2 diabetes mellitus (T2DM) macaques. (B) Incomplete mitochondrial LCFAs β oxidation. The expression levels of fatty acid metabolism-related genes HADHB and ACSM3 were downregulated in spontaneous T2DM macaques, which could lead to accumulation of acylcarnitine, including l-propionylcarnitine, hexanoyl-l-carnitine, (r)-butyrylcarnitine, and isovaleryl-l-carnitine. (C) Gut inflammation. The decrease of Lactobacillus sp. likely caused the reduction of serotonin and indole-3-acetaldehyde, which promotes the expansion of palmitic acid (PA) producer Erysipelotrichacea and ultimately led to PA accumulation. Both Erysipelotrichacea and Ruminococcus gnavus (current name: Mediterraneibacter gnavus) promote the development of inflammation. Accumulation of PA and inflammation are important factors in the development of T2DM. (D) Accumulation of PA promoted the development of insulin resistance. In the PA-mTORC1-Akt pathway, the changes of RAP1A, SESTRIN3, and IRS1 expression promoted the development of insulin resistance in spontaneous T2DM macaques. The increase in PA promoted the development of T2DM by up-regulating the NF-κB signaling pathway

Candidate Homo sapiens genes, from OCR of the figure and alias matching: HADHB, ACSM3, RS1
